Metabolic plasticity in pancreatic ductal adenocarcinoma progression and response to treatment
Metabolic plasticity in pancreatic ductal adenocarcinoma progression and response to treatment. Jiarui Ma, et al. Mol Cancer. 2026;25(NA). PMC13085771, F5

Overview of Metabolic Pathways Involved in Glucose, Lipid, and Glutamine Metabolism in PDAC Cells: This schematic illustrates the key anabolic and catabolic pathways that PDAC cells co-opt to fuel proliferation and survival in a nutrient-scarce tumor microenvironment. Oncogenic drivers (e.g., KRAS, HIF-1α, c-MYC, PI3K/AKT/mTOR) promote a metabolic shift characterized by enhanced glucose uptake (via GLUT1) and glycolytic flux, glutaminolysis (via SLC1A5 and GLS), and macropinocytosis for nutrient acquisition. These pathways converge to supply carbon and nitrogen precursors for biosynthesis. Key nodes include: Glycolysis: Generates ATP, pyruvate, and precursors. Pyruvate can be converted to acetyl-CoA to feed the TCA cycle. Lipid Metabolism: Features fatty acid (FA) uptake (via CD36/FATP), oxidation (FAO) for energy, and de novo synthesis (via FASN and ACC) for membrane production. Lipid droplets and prostaglandin E2 (PGE2) synthesis are also critical. Glutaminolysis: Provides α-ketoglutarate (α-KG) to anaplerotically replenish the TCA cycle. Redox Homeostasis: Malic enzyme 1 (ME1) and malate dehydrogenase 1 (MDH1) generate NADPH to maintain glutathione (GSH) levels and mitigate oxidative stress. The integration of these pathways enables PDAC cells to adapt to metabolic stress, support rapid growth, and resist therapy. (GLUT1: Glucose transporter 1, HK: Hexokinase, GPI: Glucose-6-phosphate isomerase, PFK1: Phosphofructokinase 1, TPI: Triosephosphate isomerase, GAPDH: Glyceraldehyde-3-phosphate dehydrogenase, PGK: Phosphoglycerate kinase, PGAM: Phosphoglycerate mutase, PK: Pyruvate kinase, FA: Fatty acid, FATP: Fatty acid transport protein, CD36: Cluster of differentiation 36 (fatty acid translocase), FAO: Fatty acid oxidation, FASN: Fatty acid synthase, ACC: Acetyl-CoA carboxylase, COX: Cyclooxygenase, PGE2: Prostaglandin E2, BCAAs: Branched-chain amino acids, SLC1A5: Solute carrier family 1 member 5 (glutamine transporter), GLS: Glutaminase, Asp: Aspartate, OAA: Oxaloacetate, LDL: Low-density lipoprotein, LDLR: Low-density lipoprotein receptor, ACAT: Acyl-CoA cholesterol acyltransferase, MDH1: Malate dehydrogenase 1 (cytoplasmic), ME1: Malic enzyme 1 (cytoplasmic), GSSG: Oxidized glutathione, GSH: Glutathione.) This figure is generated using BioRender.com

Text mining of the figure suggests these Homo sapiens genes: STAT3, KRAS, CD36, LDLR, SLC1A5, GPI, TP53, TIGAR, G6PD, GFPT1, FASN, GLS, TPI1, GAPDH, ENO1, LDHA, OGT, PHGDH, MEI1, BCAT1, SLC7A5, SLC43A1, SLC1A1
